Causal activity model. Organism: Danio rerio.

1. alcohol dehydrogenase (NADP+) activity, enabled by akr1a1b [PMID 33251496]
   part of: regulation of gluconeogenesis [PMID 33251496]

2. alcohol dehydrogenase (NADP+) activity, enabled by akr1a1b [PMID 33251496]
   part of: glucose homeostasis [PMID 33251496]

Gene products: akr1a1b

Model: Regulation of gluconeogenesis enabled by akr1a1b Drer